LEU4 (SGD:S000005048)
GO-CAM causal activity model. Organism: Saccharomyces cerevisiae S288C.

Annotated activities:
- LEU4 has 2-isopropylmalate synthase activity [PMID 25841022]
- LEU4 acts in L-leucine biosynthetic process [PMID 25841022]
- LEU4 has protein binding; input LEU9 [PMID 25841022]
- LEU4 has zinc ion binding [PMID 30358795]
Other statements:
- LEU4 (located in cytoplasm) [PMID 3275644]
- LEU4 (located in mitochondrion) [PMID 3275644]